Gallic Acid (part 1 of 2)
Homo sapiens, Comparative Toxicogenomics Database, MeSH D005707

Gallic Acid results in decreased expression of mRNA:
- ABCA2, ABCA5, ABHD11, ABI1, ACAD10, ADGRG2, AFMID, AGAP3, ALG11, AMMECR1L, ANKRD11, ANKRD42, ANXA2, AQP1, ARV1, ASXL1, ATP6V0E2, B2M, B3GALT6, B4GALT4, BARD1, BIRC2, BRCC3, BTBD3, C21orf58, C9orf72, CACFD1, CAPN1, CASK, CASP7, CAST, CBS, CCSAP, CD59, CDK7, CDKN3, CEP162, CEP57L1, CERS6, CHST8, CIBAR1, CLIP1, CLN5, CNOT6L, COPS7B, CREM, CTNND1, CXXC5, CYLD, CYP20A1, DAPK1, DBN1, DCAF4, DDX47, DDX50, DEPDC5, DGCR8, DGLUCY, DHCR24, DIAPH2, DIP2C, DNAJB6, DNM1, DOCK7, DST, E2F7, EBPL, EEF1D, EIPR1, ELAPOR2, ELMOD3, EMSY, ENO2, EPB41, FAM13C, FBXW11, FNBP1, GART, GEMIN7, GFOD2, GGA1, GIGYF2, GIPC3, GLI2, GNB3, GNE, GTPBP10, GYS1, H2BC18, HBP1, HMBS, HOXC10, HRH1, HSD17B4, HSP90AA1, HSPA8, HTT, HYCC1, IFNGR1, IL17RC, IL1R1, IMPDH1, INTS14, ITM2C, KAT6A, KAT6B, KDSR, KIAA0753, KMT2C, LANCL3, LCLAT1, LIG4, LIMA1, LPP, MAP4K4, MATR3, MB, MBD1, ME2, MED25, MET, MON2, MRPL19, MSL3, MSRB3, MTHFR, MXRA7, MZF1, NAA60, NAP1L4, NDUFAF6, NDUFB1, NEIL1, NEK10, NF1, NFATC4, NFXL1, NRDC, NRN1L, ODR4, PACRGL, PCCA, PDLIM5, PITPNB, PLCXD1, PLS3, PMP22, PNPLA8, POU2F1, PPP2R3C (PMID 34408198)
- PPT1, PRDM15, PRKACB, PRKCH, PRMT1, PRPSAP1, PTER, PTPRF, PTPRJ, PUS3, PYCARD, RAB30, RACGAP1, RAP1B, RAVER2, RELCH, RNASEH2B, RNPS1, RPL32, RPS6KC1, RTN2, SCRN3, SDSL, SEC23B, SETDB1, SLC12A8, SLC25A23, SLC2A8, SLC35E2B, SLC9B2, SMARCA4, SMARCE1, SPATS2L, SPTAN1, STAG1, SUMF2, SYBU, SYNJ2, SYPL1, TACC3, TAF11L4, TAX1BP1, TBC1D2B, TBCB, TBX15, TCF7L2, TEAD2, TEX264, TK2, TM7SF3, TMEM106C, TMEM218, TMEM250, TIPE1, TPM3, TRAF5, TRAIP, TRIM45, TRIQK, TRMT10A, TSPAN9, TTPAL, UBA52, UBB, UBE2J2, URGCP-MRPS24, USP19, USP2, USP21, USP32, USP45, VWA5A, WASF1, WASHC2C, WDR25, WNK2, XRCC4, YBEY, ZFP30, ZFP62, ZMYM3, ZMYND8, ZNF195, ZNF205, ZNF23, ZNF254, ZNF286A, ZNF329, ZNF41, ZNF431, ZNF468, ZNF510, ZNF550, ZNF71, ZNF821, ZNF827, ZNF84, ZNFX1 (PMID 34408198)
- ATM, ATR, MGMT, PRKDC, TP53 (PMID 21887735)
- MMP2, MMP7, MMP9 (PMID 22387266)
- HIF1A, VEGFA (PMID 26530725)
- MIR122 (PMID 24165878)
- MIR3175 (PMID 38100242)

Gallic Acid results in increased expression of mRNA:
- AASDH, ADGRB2, AKAP13, AKAP19, AMBRA1, AMN1, ANAPC11, ANKRD11, AP1G1, AP1M1, AP3D1, ARPC4, ATG13, ATP2B1, ATXN2, AUTS2, BANK1, BDH1, BDNF, BMAL1, BMP2K, CALCOCO2, CAMK2G, CAMSAP2, CAPNS1, CCDC117, CIRBP, CNOT7, COCH, COMMD9, COQ8B, CPSF7, CREM, CRYBG2, CTDSPL2, CYB5R2, DDX1, DEPDC5, DIAPH1, DNM3, DPP9, EEF1D, ENOPH1, EPB41, ERGIC3, FAM110A, FANCM, FKBP10, FKRP, FLRT3, FOLR1, GBGT1, GJC1, GNAL, GOLGA3, HADHB, HIKESHI, HMGB1, HMOX2, IBTK, ICOSLG, IFRD2, IFT27, IGF1R, IKZF2, IP6K2, IST1, JMJD4, KDM3A, KIF23, KLHL13, KPNB1, LDAH, LIPT1, LRRC37B, M6PR, MAGEA6, MAP2K4, MAP3K6, MEGF8, MEIS3, METTL8, MOB3C, MYO1B, NAA80, NARF, NAV3, NBPF26, NDUFA3, NIF3L1, NKAPD1, NLRP1, NOSTRIN, NPIPB13, NUBPL, NVL, ORC4, OSBPL6, PCK2, PFKFB3, PFKM, PIAS2, PLEKHG4, POP1, PPP1R18, PPP3CA, PRDM10, PRDM5, PRR13, PRUNE2, PTPRK, PTRH1, RABL2B, RAD51, RBFOX2, RFFL, RGS20, RNPS1, RPL5, RPS6KC1, RUSF1, SEC22A, SELENOF, SGCE, SLAIN1, SLC12A2, SLC35A3, SLC4A1AP, SMAD4, SNX12, SPHK2, ST6GALNAC6, STARD10, STAU2, STEEP1, SUPT5H, TAF6, TBC1D15, TIMM50, TINF2, TMBIM6, TMEM129, TMEM170A, TMEM205, TMUB1, TNFAIP3, TRAPPC9, TRIM36, TSC22D3, UBXN6 (PMID 34408198)
- UQCC1, USP19, USP3, UTRN, VIPR1, WARS1, WASF1, WDR81, XPNPEP1, ZC3H12C, ZC3HC1, ZFYVE27, ZKSCAN1, ZNF211, ZNF264, ZNF573, ZNF714, ZNF771, ZNF83 (PMID 34408198)
- MIR1247, MIR204, MIR29A, MIR619 (PMID 38100242)
- BAX, CASP3, TP53 (PMID 33002289)
- LDLR (PMID 12612140)
- RHOB (PMID 23153558)

Gallic Acid results in decreased expression of protein:
- BCL2, CCNE1, PTGS2, RELA (PMID 22245431)
- ITGAV, ITGB3, TLN1, TNS1 (PMID 38100242)
- CDC42, RAC1, RHOA (PMID 23153558)
- GRB2, MMP2, MMP9 (PMID 22387266)
- ABCB1 (PMID 20513373)
- HIF1A (PMID 26530725)

Gallic Acid results in increased expression of protein:
- BAX, CASP3, CASP8, CDKN1A, CDKN1B, CYCS, FASLG (PMID 22245431)
- RHOB (PMID 23153558)
- SULT1A1 (PMID 16308312)
- TP53 (PMID 33002289)

Gallic Acid results in decreased activity of protein:
- AKT1, CHUK, MMP2, MMP9, PRKCA (PMID 22387266)
- ALKBH2 (PMID 31088072)
- HLCS (PMID 26303405)
- MPO (PMID 24060682)

Gallic Acid results in decreased phosphorylation of protein:
- PTK2, PXN, SRC (PMID 38100242)
- AKT1 (PMID 23153558)

Gallic Acid results in increased activity of protein:
- CASP3, CASP7 (PMID 24726691)
- SULT1A1 (PMID 16308312)

Gallic Acid results in increased cleavage of protein:
- CASP3, CASP9, PARP1 (PMID 27060209)

Gallic Acid results in decreased secretion of protein:
- APOB (PMID 12612140)
- VEGFA (PMID 26530725)

Gallic Acid results in decreased expression of protein modified form:
- MAPK1, MAPK3 (PMID 22387266)

Gallic Acid affects the localization of protein:
- CYCS (PMID 22245431)

Gallic Acid results in increased secretion of protein:
- PTEN (PMID 26530725)

Interactions in context:
- Gallic Acid promotes the reaction [Imatinib Mesylate results in decreased phosphorylation of [BCR protein mutant form binds to ABL1 protein mutant form]] (PMID 22245431)
- Gallic Acid results in decreased phosphorylation of [BCR protein mutant form binds to ABL1 protein mutant form] (PMID 22245431)
- Imatinib Mesylate promotes the reaction [Gallic Acid results in decreased phosphorylation of [BCR protein mutant form binds to ABL1 protein mutant form]] (PMID 22245431)
- 2-(4-morpholinyl)-8-phenyl-4H-1-benzopyran-4-one inhibits the reaction [[Gallic Acid co-treated with gallocatechol co-treated with epigallocatechin gallate co-treated with epicatechin gallate] inhibits the reaction [Hydrogen Peroxide results in decreased phosphorylation of AKT1 protein]] (PMID 29061316)
- AKT1 protein inhibits the reaction [Gallic Acid results in decreased expression of HIF1A mRNA] (PMID 26530725)
- AKT1 protein inhibits the reaction [Gallic Acid results in decreased expression of VEGFA mRNA] (PMID 26530725)
- BMAL1 protein affects the reaction [[Gallic Acid co-treated with gallocatechol co-treated with epigallocatechin gallate co-treated with epicatechin gallate] inhibits the reaction [Hydrogen Peroxide results in decreased phosphorylation of AKT1 protein]] (PMID 29061316)
- [Gallic Acid co-treated with gallocatechol co-treated with epigallocatechin gallate co-treated with epicatechin gallate] inhibits the reaction [Hydrogen Peroxide results in decreased phosphorylation of AKT1 protein] (PMID 29061316)
- Gallic Acid inhibits the reaction [EGF protein results in increased phosphorylation of AKT1 protein] (PMID 27087131)
- Gallic Acid results in decreased expression of and results in decreased phosphorylation of AKT1 protein (PMID 38100242)
- [MAP2K1 protein modified form co-treated with AKT1 protein modified form] inhibits the reaction [Gallic Acid inhibits the reaction [EGF protein results in increased expression of MMP9 protein]] (PMID 27087131)
- [MAP2K1 protein modified form co-treated with AKT1 protein modified form] inhibits the reaction [Gallic Acid inhibits the reaction [EGF protein results in increased phosphorylation of JUN protein]] (PMID 27087131)
- [MAP2K1 protein modified form co-treated with AKT1 protein modified form] inhibits the reaction [Gallic Acid inhibits the reaction [EGF protein results in increased phosphorylation of RELA protein]] (PMID 27087131)
- RHOB mutant form inhibits the reaction [Gallic Acid results in decreased phosphorylation of AKT1 protein] (PMID 23153558)
- SRC protein modified form inhibits the reaction [Gallic Acid inhibits the reaction [EGF protein results in increased phosphorylation of AKT1 protein]] (PMID 27087131)
- Gallic Acid inhibits the reaction [2,3-dihydroxybenzoic acid inhibits the reaction [APP protein modified form binds to APP protein modified form]] (PMID 22129351)
- Gallic Acid inhibits the reaction [2,5-dihydroxybenzoic acid inhibits the reaction [APP protein modified form binds to APP protein modified form]] (PMID 22129351)
- Gallic Acid inhibits the reaction [protocatechuic acid inhibits the reaction [APP protein modified form binds to APP protein modified form]] (PMID 22129351)
- [Carboplatin co-treated with Gallic Acid] results in increased expression of BAX protein (PMID 33002289)
- [Gallic Acid co-treated with Carboplatin] results in increased expression of BAX mRNA (PMID 33002289)
- [Paclitaxel co-treated with Carboplatin co-treated with Gallic Acid] results in increased expression of BAX mRNA (PMID 33002289)
- [Paclitaxel co-treated with Carboplatin co-treated with Gallic Acid] results in increased expression of BAX protein (PMID 33002289)
- [Paclitaxel co-treated with Gallic Acid] results in increased expression of BAX mRNA (PMID 33002289)
- [Paclitaxel co-treated with Gallic Acid] results in increased expression of BAX protein (PMID 33002289)
- Gallic Acid inhibits the reaction [TNF protein results in increased expression of BCL2 mRNA] (PMID 21420233)
- 2-(4-morpholinyl)-8-phenyl-4H-1-benzopyran-4-one inhibits the reaction [[Gallic Acid co-treated with gallocatechol co-treated with epigallocatechin gallate co-treated with epicatechin gallate] inhibits the reaction [Hydrogen Peroxide results in decreased expression of BDNF protein]] (PMID 29061316)
- BMAL1 protein affects the reaction [[Gallic Acid co-treated with gallocatechol co-treated with epigallocatechin gallate co-treated with epicatechin gallate] inhibits the reaction [Hydrogen Peroxide results in decreased expression of BDNF protein]] (PMID 29061316)
- [Gallic Acid co-treated with gallocatechol co-treated with epigallocatechin gallate co-treated with epicatechin gallate] inhibits the reaction [Hydrogen Peroxide results in decreased expression of BDNF protein] (PMID 29061316)
- BMAL1 protein affects the reaction [[Gallic Acid co-treated with gallocatechol co-treated with epigallocatechin gallate co-treated with epicatechin gallate] affects the localization of NFE2L2 protein] (PMID 29061316)
- BMAL1 protein affects the reaction [[Gallic Acid co-treated with gallocatechol co-treated with epigallocatechin gallate co-treated with epicatechin gallate] inhibits the reaction [Hydrogen Peroxide results in decreased expression of BNIP3 protein]] (PMID 29061316)
- BMAL1 protein affects the reaction [[Gallic Acid co-treated with gallocatechol co-treated with epigallocatechin gallate co-treated with epicatechin gallate] inhibits the reaction [Hydrogen Peroxide results in decreased expression of COX2 protein]] (PMID 29061316)
- BMAL1 protein affects the reaction [[Gallic Acid co-treated with gallocatechol co-treated with epigallocatechin gallate co-treated with epicatechin gallate] inhibits the reaction [Hydrogen Peroxide results in decreased expression of COX4 protein]] (PMID 29061316)
- BMAL1 protein affects the reaction [[Gallic Acid co-treated with gallocatechol co-treated with epigallocatechin gallate co-treated with epicatechin gallate] inhibits the reaction [Hydrogen Peroxide results in decreased expression of COX6C mRNA]] (PMID 29061316)
- BMAL1 protein affects the reaction [[Gallic Acid co-treated with gallocatechol co-treated with epigallocatechin gallate co-treated with epicatechin gallate] inhibits the reaction [Hydrogen Peroxide results in decreased expression of DNM1 protein]] (PMID 29061316)
- BMAL1 protein affects the reaction [[Gallic Acid co-treated with gallocatechol co-treated with epigallocatechin gallate co-treated with epicatechin gallate] inhibits the reaction [Hydrogen Peroxide results in decreased expression of FIS1 protein]] (PMID 29061316)
- BMAL1 protein affects the reaction [[Gallic Acid co-treated with gallocatechol co-treated with epigallocatechin gallate co-treated with epicatechin gallate] inhibits the reaction [Hydrogen Peroxide results in decreased expression of MFN1 protein]] (PMID 29061316)
- BMAL1 protein affects the reaction [[Gallic Acid co-treated with gallocatechol co-treated with epigallocatechin gallate co-treated with epicatechin gallate] inhibits the reaction [Hydrogen Peroxide results in decreased expression of ND1 protein]] (PMID 29061316)
- BMAL1 protein affects the reaction [[Gallic Acid co-treated with gallocatechol co-treated with epigallocatechin gallate co-treated with epicatechin gallate] inhibits the reaction [Hydrogen Peroxide results in decreased expression of NDUFS1 mRNA]] (PMID 29061316)
- BMAL1 protein affects the reaction [[Gallic Acid co-treated with gallocatechol co-treated with epigallocatechin gallate co-treated with epicatechin gallate] inhibits the reaction [Hydrogen Peroxide results in decreased expression of UQCRC2 protein]] (PMID 29061316)
- BMAL1 protein affects the reaction [[Gallic Acid co-treated with gallocatechol co-treated with epigallocatechin gallate co-treated with epicatechin gallate] inhibits the reaction [Hydrogen Peroxide results in decreased phosphorylation of CREB1 protein]] (PMID 29061316)
- BMAL1 protein affects the reaction [[Gallic Acid co-treated with gallocatechol co-treated with epigallocatechin gallate co-treated with epicatechin gallate] results in increased expression of HMOX1 protein] (PMID 29061316)
- BMAL1 protein affects the reaction [[Gallic Acid co-treated with gallocatechol co-treated with epigallocatechin gallate co-treated with epicatechin gallate] results in increased expression of NQO1 protein] (PMID 29061316)
- [Gallic Acid co-treated with gallocatechol co-treated with epigallocatechin gallate co-treated with epicatechin gallate] affects the reaction [Hydrogen Peroxide affects the expression of BMAL1 mRNA] (PMID 29061316)
- [Gallic Acid co-treated with gallocatechol co-treated with epigallocatechin gallate co-treated with epicatechin gallate] affects the reaction [Hydrogen Peroxide affects the expression of BMAL1 protein] (PMID 29061316)
- [Gallic Acid co-treated with gallocatechol co-treated with epigallocatechin gallate co-treated with epicatechin gallate] inhibits the reaction [Hydrogen Peroxide results in decreased expression of BNIP3 protein] (PMID 29061316)
- 1,2-bis(2-aminophenoxy)ethane N,N,N',N'-tetraacetic acid acetoxymethyl ester inhibits the reaction [Gallic Acid results in increased cleavage of CASP3 protein] (PMID 27060209)
- [Carboplatin co-treated with Gallic Acid] results in increased expression of CASP3 protein (PMID 33002289)
- [Gallic Acid co-treated with Carboplatin] results in increased expression of CASP3 mRNA (PMID 33002289)
- [Paclitaxel co-treated with Carboplatin co-treated with Gallic Acid] results in increased expression of CASP3 mRNA (PMID 33002289)
- [Paclitaxel co-treated with Carboplatin co-treated with Gallic Acid] results in increased expression of CASP3 protein (PMID 33002289)
- [Paclitaxel co-treated with Gallic Acid] results in increased expression of CASP3 mRNA (PMID 33002289)
- [Paclitaxel co-treated with Gallic Acid] results in increased expression of CASP3 protein (PMID 33002289)
- 1,2-bis(2-aminophenoxy)ethane N,N,N',N'-tetraacetic acid acetoxymethyl ester inhibits the reaction [Gallic Acid results in increased cleavage of CASP9 protein] (PMID 27060209)
- Gallic Acid inhibits the reaction [TNF protein results in increased phosphorylation of CHUK protein] (PMID 21420233)
- [Gallic Acid co-treated with gallocatechol co-treated with epigallocatechin gallate co-treated with epicatechin gallate] affects the reaction [Hydrogen Peroxide affects the expression of CLOCK mRNA] (PMID 29061316)
- [Gallic Acid co-treated with gallocatechol co-treated with epigallocatechin gallate co-treated with epicatechin gallate] affects the reaction [Hydrogen Peroxide affects the expression of CLOCK protein] (PMID 29061316)
- [Gallic Acid co-treated with gallocatechol co-treated with epigallocatechin gallate co-treated with epicatechin gallate] inhibits the reaction [Hydrogen Peroxide results in decreased expression of COX2 protein] (PMID 29061316)
- [Gallic Acid co-treated with gallocatechol co-treated with epigallocatechin gallate co-treated with epicatechin gallate] inhibits the reaction [Hydrogen Peroxide results in decreased expression of COX4 protein] (PMID 29061316)
- [Gallic Acid co-treated with gallocatechol co-treated with epigallocatechin gallate co-treated with epicatechin gallate] inhibits the reaction [Hydrogen Peroxide results in decreased expression of COX6C mRNA] (PMID 29061316)
- 2-(4-morpholinyl)-8-phenyl-4H-1-benzopyran-4-one inhibits the reaction [[Gallic Acid co-treated with gallocatechol co-treated with epigallocatechin gallate co-treated with epicatechin gallate] inhibits the reaction [Hydrogen Peroxide results in decreased phosphorylation of CREB1 protein]] (PMID 29061316)
- [Gallic Acid co-treated with gallocatechol co-treated with epigallocatechin gallate co-treated with epicatechin gallate] inhibits the reaction [Hydrogen Peroxide results in decreased phosphorylation of CREB1 protein] (PMID 29061316)
- [Gallic Acid co-treated with gallocatechol co-treated with epigallocatechin gallate co-treated with epicatechin gallate] affects the reaction [Hydrogen Peroxide affects the expression of CRY1 mRNA] (PMID 29061316)
- [Gallic Acid co-treated with gallocatechol co-treated with epigallocatechin gallate co-treated with epicatechin gallate] affects the reaction [Hydrogen Peroxide affects the expression of CRY2 mRNA] (PMID 29061316)
- Gallic Acid inhibits the reaction [[lipopolysaccharide, Escherichia coli O111 B4 co-treated with IFNG protein] results in increased secretion of CXCL8 protein] (PMID 33130239)
- Gallic Acid inhibits the reaction [TNF protein results in increased expression of CXCL8 mRNA] (PMID 21420233)
- Gallic Acid inhibits the reaction [TNF protein results in increased secretion of CXCL8 protein] (PMID 21420233)
- Gallic Acid inhibits the reaction [TNF protein results in increased expression of CXCR4 mRNA] (PMID 21420233)
- [Gallic Acid co-treated with gallocatechol co-treated with epigallocatechin gallate co-treated with epicatechin gallate] inhibits the reaction [Hydrogen Peroxide results in decreased expression of DNM1L protein] (PMID 29061316)
- EP300 protein inhibits the reaction [[Gallic Acid binds to Gold] inhibits the reaction [EGF protein results in increased expression of MMP9 protein]] (PMID 27634460)
- [Gallic Acid binds to Gold] inhibits the reaction [EGF protein results in increased acetylation of and results in increased stability of EP300 protein] (PMID 27634460)
- [Gallic Acid binds to Gold] inhibits the reaction [EGF protein results in increased expression of MMP9 mRNA] (PMID 27634460)
- [Gallic Acid binds to Gold] inhibits the reaction [EGF protein results in increased expression of MMP9 protein] (PMID 27634460)
- [Gallic Acid binds to Gold] inhibits the reaction [EGF protein results in increased phosphorylation of EGFR protein] (PMID 27634460)
- [Gallic Acid binds to Gold] inhibits the reaction [EGF protein results in increased phosphorylation of JUN protein] (PMID 27634460)
- [Gallic Acid binds to Gold] inhibits the reaction [EGF protein results in increased phosphorylation of RELA protein] (PMID 27634460)
- Gallic Acid inhibits the reaction [EGF protein results in increased acetylation of and results in increased expression of EP300 protein] (PMID 27634460)
- Gallic Acid inhibits the reaction [EGF protein results in increased activity of SRC protein] (PMID 27087131)
- Gallic Acid inhibits the reaction [EGF protein results in increased expression of and results in increased secretion of MMP9 protein] (PMID 27087131)
- Gallic Acid inhibits the reaction [EGF protein results in increased expression of MMP9 mRNA] (PMID 27087131, 27634460)
- Gallic Acid inhibits the reaction [EGF protein results in increased expression of MMP9 protein] (PMID 27634460)
- Gallic Acid inhibits the reaction [EGF protein results in increased phosphorylation of EGFR protein] (PMID 27087131, 27634460)
- Gallic Acid inhibits the reaction [EGF protein results in increased phosphorylation of JUN protein] (PMID 27087131, 27634460)
- Gallic Acid inhibits the reaction [EGF protein results in increased phosphorylation of MAPK1 protein] (PMID 27087131)
- Gallic Acid inhibits the reaction [EGF protein results in increased phosphorylation of MAPK3 protein] (PMID 27087131)
- Gallic Acid inhibits the reaction [EGF protein results in increased phosphorylation of RELA protein] (PMID 27087131, 27634460)
- MAP2K1 inhibits the reaction [[Gallic Acid binds to Gold] inhibits the reaction [EGF protein results in increased expression of MMP9 protein]] (PMID 27634460)
- MAP2K1 inhibits the reaction [[Gallic Acid binds to Gold] inhibits the reaction [EGF protein results in increased phosphorylation of JUN protein]] (PMID 27634460)
- SRC protein modified form affects the reaction [Gallic Acid inhibits the reaction [EGF protein results in increased phosphorylation of EGFR protein]] (PMID 27087131)
- SRC protein modified form inhibits the reaction [Gallic Acid inhibits the reaction [EGF protein results in increased expression of MMP9 protein]] (PMID 27087131)
- SRC protein modified form inhibits the reaction [Gallic Acid inhibits the reaction [EGF protein results in increased phosphorylation of EGFR protein]] (PMID 27087131)
- SRC protein modified form inhibits the reaction [Gallic Acid inhibits the reaction [EGF protein results in increased phosphorylation of MAPK1 protein]] (PMID 27087131)
- SRC protein modified form inhibits the reaction [Gallic Acid inhibits the reaction [EGF protein results in increased phosphorylation of MAPK3 protein]] (PMID 27087131)
- [Gallic Acid co-treated with gallocatechol co-treated with epigallocatechin gallate co-treated with epicatechin gallate] inhibits the reaction [Hydrogen Peroxide results in decreased expression of FIS1 protein] (PMID 29061316)
- Gallic Acid affects the localization of and results in increased activity of GABPA protein (PMID 16308312)
- pyrazolanthrone inhibits the reaction [Gallic Acid results in increased expression of GABPA protein] (PMID 16308312)
- SB 203580 inhibits the reaction [Gallic Acid results in increased expression of GABPA protein] (PMID 16308312)
- Gallic Acid inhibits the reaction [Ethanol results in increased activity of GPT protein] (PMID 30853489)
- NFE2L2 protein affects the reaction [Gallic Acid inhibits the reaction [Ethanol results in increased activity of GPT protein]] (PMID 30853489)
- HIF1A protein inhibits the reaction [Gallic Acid results in decreased expression of VEGFA mRNA] (PMID 26530725)
- Gallic Acid inhibits the reaction [Ethanol results in increased secretion of HMGB1 protein] (PMID 30853489)
- NFE2L2 protein affects the reaction [Gallic Acid inhibits the reaction [Ethanol results in increased secretion of HMGB1 protein]] (PMID 30853489)
- [Gallic Acid co-treated with gallocatechol co-treated with epigallocatechin gallate co-treated with epicatechin gallate] results in increased expression of HMOX1 protein (PMID 29061316)
- [Gallic Acid co-treated with Butyric Acid co-treated with verbascose] affects the reaction [[lipopolysaccharide, Escherichia coli O111 B4 co-treated with IFNG protein] results in increased secretion of IL1B protein] (PMID 33130239)
- Gallic Acid inhibits the reaction [[lipopolysaccharide, Escherichia coli O111 B4 co-treated with IFNG protein] results in increased secretion of IL1B protein] (PMID 33130239)
- Gallic Acid inhibits the reaction [TNF protein results in increased phosphorylation of IKBKB protein] (PMID 21420233)
- Gallic Acid inhibits the reaction [TNF protein results in increased expression of IL6 mRNA] (PMID 21420233)
- Gallic Acid inhibits the reaction [TNF protein results in increased secretion of IL6 protein] (PMID 21420233)
- Gallic Acid affects the reaction [MIR1247 affects the expression of ITGB3 protein] (PMID 38100242)
- Gallic Acid inhibits the reaction [TNF protein results in increased phosphorylation of MAP2K1 protein] (PMID 21420233)
- Gallic Acid inhibits the reaction [TNF protein results in increased phosphorylation of MAPK8 protein] (PMID 21420233)
- Gallic Acid inhibits the reaction [TNF protein results in increased phosphorylation of MAPK9 protein] (PMID 21420233)
- [Gallic Acid co-treated with gallocatechol co-treated with epigallocatechin gallate co-treated with epicatechin gallate] inhibits the reaction [Hydrogen Peroxide results in decreased expression of MFN1 protein] (PMID 29061316)
- RHOB mutant form inhibits the reaction [Gallic Acid results in decreased expression of MMP2 protein] (PMID 23153558)
- Gallic Acid inhibits the reaction [epigallocatechin gallate results in increased expression of MMP7 protein] (PMID 17928719)
